A tailoring enzyme of natural product biosynthesis.

Organism: Colletotrichum higginsianum (strain IMI 349063) (Crucifer anthracnose fungus)
Cofactors: NADP
SDR-mediated oxidation of the 8S hydroxy group to a ketone in higginsianin biosynthesis

Reaction 1: oxidation. SDR-mediated oxidation of the 8S hydroxy group to a ketone in higginsianin biosynthesis
  C=C1CC[C@@H]2[C@](C)(CC[C@H](O)[C@@]2(C)CCC=C(C)C)[C@@H]1Cc1c(O)c(C)c(C)oc1=O => C=C1CC[C@@H]2[C@](C)(CCC(=O)[C@@]2(C)CCC=C(C)C)[C@@H]1Cc1c(O)c(C)c(C)oc1=O [intermediate]
  reaction SMARTS: C=C1CC[C@@H]2[C@](C)(CC[C@H](O)[C@@]2(C)CCC=C(C)C)[C@@H]1Cc1c(O)c(C)c(C)oc1=O>>C=C1CC[C@@H]2[C@](C)(CCC(=O)[C@@]2(C)CCC=C(C)C)[C@@H]1Cc1c(O)c(C)c(C)oc1=O
  evidence: Heterologous expression; doi:10.1038/s41467-020-15664-4

References: doi:10.1038/s41467-020-15664-4

The enzyme is dpchG, Short chain dehydrogenase/reductase (MITE MITE0000487; uniprot H1VN83).